POLD4 (polymerase (DNA-directed), delta 4)
Signalling relations curated in SPIKE. Organism: Homo sapiens.

Member of: DNA Polymerase delta tetramer (complex)
Interacts with: POLD1 (Y2H) [PMID 12403614, 17145710]